Organism: Homo sapiens

Steps in order:

(1) Activated FGFR1 binds PLCG1
Recruitment of PLC-gamma by FGF receptors has been best studied in FGFR1c signaling, where it has been shown that autophosphorylation of Tyr766 in the C-terminal tail of FGFR1c creates a specific binding site for the SH2 domain of PLC-gamma. A mutant FGFR1c in which Y766 is replaced by phenylalanine is unable to activate PI hydrolysis and Ca2+ release in response to FGF stimulation. Membrane recruitment of PLC-gamma is also aided by binding of the Pleckstrin homology (PH) domain of this enzyme to PtIns(3,4,5) P3 molecules that are generated in response to PI-3 kinase stimulation. By sequence comparison, Y766 is conserved in all FGFR isoforms, and PLC-gamma signaling is observed, to a greater or lesser extent, downstream of all FGFR receptors upon stimulation with FGFs.
Inputs: PIP3 + PLCG1 + Activated FGFR1
Outputs: activated FGFR1:PLCG1
Compartment: plasma membrane
Where:
  PIP3 = 1-phosphatidyl-1D-myo-inositol 3,4,5-trisphosphate(7-)
  Activated FGFR1 = any of Activated FGFR1b homodimer, Activated FGFR1c homodimer, Activated FGFR1c bound to FGF23:Klotho
  Activated FGFR1b homodimer = complex of HS, p-8Y-FGFR1b dimer, 2 FGFR1b-binding FGFs
  HS = heparan sulfate
  p-8Y-FGFR1b dimer = complex of 2 p-8Y-FGFR1b
  p-8Y-FGFR1b: with O4'-phospho-L-tyrosine at 463, O4'-phospho-L-tyrosine at 583, O4'-phospho-L-tyrosine at 585, O4'-phospho-L-tyrosine at 653, O4'-phospho-L-tyrosine at 654, O4'-phospho-L-tyrosine at 730, O4'-phospho-L-tyrosine at 766, O4'-phospho-L-tyrosine at 776
  FGFR1b-binding FGFs = any of FGF1, FGF2(143-288), FGF3, FGF10, FGF22
  Activated FGFR1c homodimer = complex of 2 FGFR1c-binding FGFs, HS, 2 p-8Y-FGFR1c
  FGFR1c-binding FGFs = any of FGF1, FGF2(143-288), FGF4, FGF5-1, FGF6, FGF8-1, FGF9, FGF17-1, FGF20, GalNAc-T178-FGF23(25-251)
  GalNAc-T178-FGF23(25-251): with O-(N-acetylamino)galactosyl-L-threonine at 178
  p-8Y-FGFR1c: with O4'-phospho-L-tyrosine at 463, O4'-phospho-L-tyrosine at 583, O4'-phospho-L-tyrosine at 585, O4'-phospho-L-tyrosine at 653, O4'-phospho-L-tyrosine at 654, O4'-phospho-L-tyrosine at 730, O4'-phospho-L-tyrosine at 766, O4'-phospho-L-tyrosine at 776
  Activated FGFR1c bound to FGF23:Klotho = complex of 2 Klotho bound to FGF23, HS, 2 p-8Y-FGFR1c
  Klotho bound to FGF23 = complex of FGF23(25-251), Klotho homodimer
  Klotho homodimer = complex of 2 Klotho
  Klotho = any of Membrane-bound Klotho homodimer, Secreted Klotho homodimer
  Membrane-bound Klotho homodimer = complex of 2 KL-1
  Secreted Klotho homodimer = complex of 2 KL-2
  activated FGFR1:PLCG1 = complex of PIP3, PLCG1, Activated FGFR1
Evidence (PubMed): 1656221, 16844695, 10652257, 9430633
Follows, from another pathway: Autocatalytic phosphorylation of FGFR1b; Autocatalytic phosphorylation of FGFR1c; Autocatalytic phosphorylation of Klotho-bound FGFR1c
Next: step 2

(2) Activated FGFR1 phosphorylates PLCG1
PLC gamma is phosphorylated by activated FGFR, resulting in PLC gamma activation, stimulation of phosphatidyl inositol hydrolysis and generation of two second messengers, diacylglycerol and inositol (1,4,5) P3. Tyrosine phosphorylation of PLCgamma by FGFR4 is weaker than that seen by other isoforms of FGFR.
Inputs: activated FGFR1:PLCG1 [plasma membrane] + 4 ATP [cytosol]
Outputs: activated FGFR1:p-4Y-PLCG1 [plasma membrane] + 4 ADP [cytosol]
Catalysed by: activated FGFR1:PLCG1 [plasma membrane], protein tyrosine kinase activity (EC 2.7.10.2)
Where:
  activated FGFR1:p-4Y-PLCG1 = complex of Activated FGFR1, p-PLCG1
  p-PLCG1: with O4'-phospho-L-tyrosine at 472, O4'-phospho-L-tyrosine at 771, O4'-phospho-L-tyrosine at 783, O4'-phospho-L-tyrosine at 1253
Evidence (PubMed): 10579907
Next: step 3

(3) p-4Y-PLCG1 dissociates from activated FGFR1
Dissociation from the activated receptor quickly follows phosphorylation of PLC-gamma. Phosphorylated PLC-gamma catalyzes the hydrolysis of phosphatidylinositol(4, 5)bisphosphate to generate two second messengers, diacylglycerol and inositol (1,4,5) triphosphate.
Inputs: activated FGFR1:p-4Y-PLCG1
Outputs: Activated FGFR1 + p-PLCG1
Compartment: plasma membrane
Evidence (PubMed): 10579907
Leads on, in another pathway, to: Active PLCG1 hydrolyses PIP2

Genes (16): FGF1, FGF10, FGF17, FGF2, FGF20, FGF22, FGF23, FGF3, FGF4, FGF5, FGF6, FGF8, FGF9, FGFR1, KL, PLCG1

These steps make up the pathway: Phospholipase C-mediated cascade: FGFR1
Reactome R-HSA-5654219

Parent pathway: Downstream signaling of activated FGFR1

Phospholipase C-gamma (PLC-gamma) is a substrate of the fibroblast growth factor receptor (FGFR) and other receptors with tyrosine kinase activity. It is known that the src homology region 2 (SH2 domain) of PLC-gamma and of other signaling molecules (such as GTPase-activating protein and phosphatidylinositol 3-kinase-associated p85) direct their binding toward autophosphorylated tyrosine residues of the FGFR. Recruitment of PLC-gamma results in its phosphorylation and activation by the receptor. Activated PLC-gamma hydrolyzes phosphatidyl inositol[4,5] P2 to form the second messengers diacylglycerol (DAG) and Ins [1,4,5]P3, which stimulate calcium release and activation of calcium/calmodulin dependent kinases.
Evidence (PubMed): 15863030, 10579907, 1656221